MNXR139456: R06593

Reaction: AminoDHQ = 5-deoxy-5-amino-3-dehydroshikimate + H2O
Mass and charge balanced.
Compounds:
- AminoDHQ (MNXM5552; chebi:29513), C7H11NO5, charge 0, SMILES N[C@@H]1C[C@](O)(C(=O)O)CC(=O)[C@H]1O
- 5-deoxy-5-amino-3-dehydroshikimate (MNXM5553; chebi:71963), C7H9NO4, charge 0, SMILES [NH3+][C@@H]1CC(C(=O)[O-])=CC(=O)[C@H]1O
- H2O (WATER; mnx:WATER), H2O, charge 0, SMILES [H]O[H]
EC numbers: 4.2.1.M25

The same reaction in each source database:
- KEGG R06593: AminoDHQ <=> 5-Amino-5-deoxy-3-dehydroshikimate + H2O
- MetaCyc RXN-9586: 5-deoxy-5-amino-3-dehydroquinate => 5-amino-5-deoxy-3-dehydroshikimate + H2O
- ModelSEED rxn04446 (R06593): AminoDHQ = H2O + AminoDHS
